OptFlux repository model iAC560: *Glyoxylate and dicarboxylate metabolism
Organism: Leishmania major strain Friedlin
4 reactions and 3 genes.

1. formate-tetrahydrofolate ligase (FTHFLr), EC 6.3.4.3
   ATP + Formate + 5 6 7 8 Tetrahydrofolate <-> 10 Formyltetrahydrofolate + ADP + Phosphate  (cytosol)
   Genes: LmjF30.2600

2. methenyltetrahydrofolate cyclohydrolase (MTHFC), EC 3.5.4.9
   H2O + 5 10 Methenyltetrahydrofolate <-> 10 Formyltetrahydrofolate + H  (cytosol)
   Genes: LmjF26.0320 or LmjF30.2600

3. 2-hydroxy-3-oxopropionate reductase (NAD) (HOXPRx), EC 1.1.1.60
   R Glycerate + NAD+ <-> 2 Hydroxy 3 oxopropanoate + H + Nicotinamide adenine dinucleotide reduced  (cytosol)
   Genes: LmjF30.0180

4. methylenetetrahydrofolate dehydrogenase (NADP) (MTHFD), EC 1.5.1.5
   5 10 Methylenetetrahydrofolate + NADP+ <-> 5 10 Methenyltetrahydrofolate + Nicotinamide adenine dinucleotide phosphate reduced  (cytosol)
   Genes: LmjF26.0320 or LmjF30.2600